SETDB2 (SET domain, bifurcated 2)
Signalling relations curated in SPIKE. Organism: Homo sapiens.

Downstream: SETDB2 inhibits (-) H3 by mrna stability, acting on H3C7 [Xu 2010, PMID 20133783]